# mmu-miR-107-3p

Organism: Mus musculus
Source: miRTarBase
Content: experimentally tested microRNA to target interactions; genes are those of the organism named

Repressed targets with strong evidence (3):
- Cdk6 (cyclin dependent kinase 6): Luciferase reporter assay, qRT-PCR, Western blot; PMID 26822763
- Hif1a (hypoxia inducible factor 1, alpha subunit): Western blot; PMID 23074224
- Rps19 (ribosomal protein S19): Luciferase reporter assay; PMID 32042781

Weak evidence from HITS-CLIP, PMID 19536157 (1):
- Irgq (immunity-related GTPase family, Q)

Weak evidence from HITS-CLIP, PMID 21258322 (4):
Oxsm, Dhdh, Lyrm9, Klc1

Weak evidence from HITS-CLIP, PMID 23142080 (1):
- Spen (spen family transcription repressor)

Weak evidence from HITS-CLIP, PMID 23597149 (2):
- Angel1 (angel homolog 1)
- Ddx19b (DEAD box helicase 19b)

Weak evidence from HITS-CLIP, PMID 25083871 (4):
Cox15, Mbtps2, Mtf1, Tln2
